Pathway figure: A gap junction–mediated mechanism of lateral inhibition controls stochastic lateral olfactory neuronal fate in worms
Paper: Stochastic Mechanisms of Cell Fate Specification that Yield Random or Robust Outcomes. Robert J. Johnston, et al. Annu Rev Cell Dev Biol. ;26:689-719. PMC3025287, F7
Automatic matches of the figure's words to Caenorhabditis elegans gene names (unchecked): nsy-4, olrn-1, str-2, odr-1, nsy-7, egl-4

Caption: A gap junction–mediated mechanism of lateral inhibition controls stochastic lateral olfactory neuronal fate in worms. (a) The AWC on the left side (AWCL) and the AWC on the right side (AWCR) stochastically and exclusively choose the AWCon or AWCoff fate. AWCon is marked by expression of str-2::dsRed2 whereas AWCoff is marked by expression of srsx-3::green fluorescent protein (GFP). Image from . (b) AWCL is intrinsically biased to be more responsive to NSY-4 activity whereas AWCR is intrinsically biased to be more responsive to NSY-5 activity. Both cells pursue AWCon fate but via different mechanisms. (c) A gap junction network mediated by NSY-5 forms between ipsilateral AFD, ASH, and AWC neurons in embryonic stages. (d) The network is completed when bilateral neuronal pairs create gap junctions. The AWC pair generates gap junctions via the NSY-5 innexin protein. Signaling through gap junctions is stochastically directed to an AWC cell (e.g., AWCL). Directionality of signaling is reinforced by upregulation of NSY-4 and NSY-5, which represses Ca2+ influx and prevents activation of the MAP kinase (MAPK) cascade. NSY-7 is active in the absence of MAPK activity, which leads to AWCon fate (red). The cell with lower NSY-4 and NSY-5 activity allows Ca2+ influx. Ca2+ activates CAMKII and the MAPK cascade. The MAPK pathway represses NSY-7, which leads to AWCoff fate (green). (e)AWCon fate is maintained by NSY-7. ODR-1 and EGL-4 are generally required for maintenance of both AWCon and AWCoff fates.
